Col4a4 (MGI:MGI:104687)
GO-CAM causal activity model. Organism: Mus musculus.

Annotated activities:
- Col4a4 acts causally upstream of or within glomerular basement membrane development [mutant phenotype: PMID 10534397]
Other statements:
- Col4a4 (located in basement membrane) [direct assay: PMID 9264260]